# DMT;SLC;SLC35
Organism: Homo sapiens
Source: Surfaceome, subclasses

Members (2):
- SLC35A5, SLC35F4